# GSK3

Organism: Oryctolagus cuniculus
Source: iPTMnet
Note: the organism is that of the substrates

Substrates (phosphorylation sites) (2):
- PPP1R2 (protein phosphatase 1 regulatory inhibitor subunit 2): T73 (UniProt); PMID 6091765
- PPP1R3A (protein phosphatase 1 regulatory subunit 3A): S40 (UniProt); S44 (UniProt); PMID 2542090
